Wnt/Beta-catenin pathway
A new link between epigenetic progenitor lesions in cancer and the dynamics of signal transduction. Winston Timp, et al. Cell Cycle. 2009 Feb 1;8(3):383-390. PMC6275123, Figure 1

Schematic of Wnt/β-catenin pathway. (Left) In a naiïve cell, p-catenin, when produced, binds to the APC/Axin complex, and is phosphorylated first by CK1 a, then by GSK3p. This phosphorylation leads to inactivation. The Tcf factor in the nucleus is bound by Groucho, a member of the Grg transcription factor family, which inhibits transcription. β-catenin also has a role in cell-cell adhesion, forming a complex with actin, β-catenin and E-cadherin to form a desmosome. (Right) In contrast, when Wnt is present, it binds to the Frizzled/LRP6 receptor complex, activating Disheveled (Dsh), which acts to inactivate β-catenin degradation, either through sequestering Axin or through inactivation of GSK3β. The accumulation of β-catenin in the cell allows for accumulation in the nucleus, allowing β-catenin to bind to Tcf and activate transcription.

Text mining of the figure suggests these Homo sapiens genes: APC, CDH1, LRP6
